Mechanistic target of rapamycin (mTOR): A mediator of social development
Mechanistic target of rapamycin (mTOR): A mediator of social development. Gregory F. Ball. Proc Natl Acad Sci U S A. 2017 Aug 29;114(35):9240-9242. PMC5584463, F1

Zebra finch juveniles hearing song during a known sensitive period for the formation of the memory of conspecific tutor song (posthatch day 30) exhibit a significant increase in the mTOR signaling pathway in auditory areas critical for song memory formation related to song development. This increase does not occur in an adjacent auditory area, Field L, which is involved in general auditory processing. The increase is noted by the dark shading in the CMM and NCM. Males hearing silence do not exhibit this increase. In addition, juvenile females who do not go on to develop species-typical song do not exhibit this increase during the same time of development. Neither males nor females hearing song at an earlier age (posthatch day 23) exhibit any induction of the mTOR signaling pathway in response to song at this time (result not illustrated in this figure). Ahmadiantehrani and London () in subsequent experiments manipulated the expression of mTOR and found significant effects to song tutor copying (see text for more detail). Cb, cerebellum; D, dorsal; Hp, hippocampus; P, posterior.

Automatic matches of the figure's words to Homo sapiens gene names (unchecked): MTOR, HP, CMM
